MNXR187706: reaction in the MetaNetX namespace

Reaction: L-1-phosphatidyl-inositols + MIPC = DIACYLGLYCEROL + M(IP)2C
Not balanced or not checked.
Compounds:
- L-1-phosphatidyl-inositols (MNXM1105988; seedM:cpd27343), C11H16O13P*2, charge -1, SMILES [*]C(=O)OC[C@H](COP(=O)([O-])O[C@@H]1[C@H](O)[C@H](O)[C@@H](O)[C@H](O)[C@H]1O)OC([*])=O
- MIPC (MNXM727369; seedM:cpd27455), C32H60NO18P*, charge -1, SMILES [*][C@H](O)C(=O)N[C@@H](COP(=O)([O-])O[C@@H]1[C@H](O)[C@H](O)[C@@H](O)[C@H](O)[C@H]1O[C@@H]1O[C@H](CO)[C@@H](O)[C@H](O)[C@@H]1O)[C@H](O)[C@H](O)CCCCCCCCCCCCCC
- DIACYLGLYCEROL (MNXM1108365; seedM:cpd26855), C5H6O5*2, charge 0, SMILES [*]C(=O)OCC(CO)OC([*])=O
- M(IP)2C (MNXM732107; seedM:cpd27454), C38H70NO26P2*, charge -2, SMILES [*][C@H](O)C(=O)N[C@@H](COP(=O)([O-])O[C@@H]1[C@H](O)[C@H](O)[C@@H](O)[C@H](O)[C@H]1O[C@@H]1O[C@H](CO)[C@@H](OP(=O)([O-])O[C@@H]2[C@H](O)[C@H](O)[C@@H](O)[C@H](O)[C@H]2O)[C@H](O)[C@@H]1O)[C@H](O)[C@H](O)CCCCCCCCCCCCCC

The same reaction in each source database:
- ModelSEED rxn47905: L-1-phosphatidyl-inositols + MIPC = DIACYLGLYCEROL + M(IP)2C
